Reaction: S-adenosyl-L-homocysteine (MNXM1102167) + H(+) (MNXM1) + m7G5-pppRm-mRNAs (MNXM741056) = m7G5-pppR-mRNAs (MNXM1104796) + S-adenosyl-L-methionine (MNXM1363767)
Mass and charge balanced.
Compounds:
- S-adenosyl-L-homocysteine (MNXM1102167; chebi:57856), C14H20N6O5S, charge 0, SMILES NC1=NC=NC2=C1N=CN2[C@@H]1O[C@H](CSCC[C@H]([NH3+])C(=O)[O-])[C@@H](O)[C@H]1O
- H(+) (MNXM1; mnx:PROTON), H, charge 1, SMILES [H+]
- m7G5-pppRm-mRNAs (MNXM741056; seedM:cpd28512), C17H24N5O20P4*2, charge -3, SMILES [*]OP(=O)([O-])O[C@H]1[C@@H](OC)[C@H]([*])O[C@@H]1COP(=O)([O-])OP(=O)([O-])OP(=O)([O-])OC[C@H]1O[C@@H]([N+]2=CN(C)C3=C2N=C(N)NC3=O)[C@H](O)[C@@H]1O
- m7G5-pppR-mRNAs (MNXM1104796; seedM:cpd28511), C16H22N5O20P4*2, charge -3, SMILES [*]OP(=O)([O-])O[C@H]1[C@@H](O)[C@H]([*])O[C@@H]1COP(=O)([O-])OP(=O)([O-])OP(=O)([O-])OC[C@H]1O[C@@H]([N+]2=CN(C)C3=C2N=C(N)NC3=O)[C@H](O)[C@@H]1O
- S-adenosyl-L-methionine (MNXM1363767; chebi:59789), C15H23N6O5S, charge 1, SMILES C[S+](CC[C@H]([NH3+])C(=O)[O-])C[C@H]1O[C@@H](N2C=NC3=C2N=CN=C3N)[C@H](O)[C@@H]1O

The same reaction in each source database:
- ModelSEED: S-Adenosyl-L-methionine + m7G5-pppR-mRNAs = S-Adenosyl-homocysteine + H+ + m7G5-pppRm-mRNAs

Names: messenger RNA (nucleoside-2'-)-methyltransferase; 2.1.1.57-RXN.c; S-adenosyl-L-methionine:mRNA (nucleoside-2'-O-)-methyltransferase; mRNA (nucleoside-2'-O-)-methyltransferase; messenger ribonucleate nucleoside 2'-methyltransferase; methyltransferase cap1
EC numbers: 2.1.1.57 (methyltransferase cap1)
Source identifiers: ModelSEED rxn17421
MetaNetX MNXR174013
